PDGF receptor alpha-beta - PDGF-DD complex
Organism: Mus musculus
Complex Portal accession: CPX-2916
Also called: PGFRA-PDGFRB-PDGFD heterotetramer; PGFRA-PDGFRB-PDGFD complex; PDGFR alpha-beta - PDGF-DD heterotetramer; PDGFR alpha-beta - PDGF-DD complex; PDGFR receptor alpha-beta - PDGF-DD heterotetramer
Assembly: Heterotetramer

Platelet-derived growth factor (PDGF) receptors alpha and beta (PDGFRalpha-beta) that is activated by its bound ligand, PDGF D-chain. PDGFRalpha-beta is a tyrosine-protein kinase that acts as a cell-surface receptor for PDGFB, and its related B- and C-chains, PDGFB (P31240) and PDGFC (Q8CI19). It autophosphorylates on multiple tyrosines upon ligand binding initiating several signalling cascades and phosphorylation of downstream targets. Plays an essential role in the regulation of embryonic development, cell proliferation, cell migration, survival and chemotaxis. Potent mitogen for cells of mesenchymal origin. Plays an important role in wound healing. Induces macrophage recruitment, increased interstitial pressure, and blood vessel maturation during angiogenesis. Can initiate events that lead to a mesangial proliferative glomerulonephritis, including influx of monocytes and macrophages and production of extracellular matrix

Properties: Heterotetramer, consisting of a dimeric ligand, PDGF-DD (CPX-2915), and and two receptor subunits, PDGFRalpha and PDGFRbeta, that dimerise upon ligand binding.

Gene Ontology: platelet-derived growth factor receptor binding (GO:0005161); platelet-derived growth factor receptor-beta signaling pathway (GO:0035791); growth factor activity (GO:0008083); platelet-derived growth factor receptor-ligand complex (GO:1990270); peptidyl-tyrosine autophosphorylation (GO:0038083); platelet-derived growth factor beta-receptor activity (GO:0005019)

Components:
- Pdgfrb (Platelet-derived growth factor receptor beta, UniProt P05622), 1 copy
- Pdgfra (Platelet-derived growth factor receptor alpha, UniProt P26618), 1 copy
- Pdgfd (Platelet-derived growth factor D, UniProt Q925I7), 2 copies

EC: 2.7.10.1
ChEMBL targets: CHEMBL2096980
Evidence: biological system reconstruction evidence based on homology evidence used in manual assertion (ECO:0005610)
References: PMID 15207811, PMID 16279938